Curated chemical-gene interactions, Comparative Toxicogenomics Database
Organism: Mus musculus

The compound results in increased expression of mRNA:
- Cyp1a1, Cyp1a2, Cyp2b10, Cyp3a11, Por (PMID 26710982)

The compound results in increased expression of protein:
- Gpt (PMID 26710982)

The compound results in decreased activity of protein:
- Ppox (PMID 9431441)

Interactions in context:
- NR1I3 mutant form inhibits the reaction [the compound results in increased expression of CYP2B10 mRNA] (PMID 26710982)
- NR1I3 protein affects the reaction [the compound results in increased expression of GPT protein] (PMID 26710982)
- the compound binds to and results in increased activity of NR1I2 protein (PMID 33049310)
- NR1I3 protein affects the reaction [the compound results in increased abundance of protoporphyrin IX] (PMID 26710982)
- NR1I3 protein affects the susceptibility to the compound (PMID 26710982)
- the compound binds to and results in increased activity of PPARG protein (PMID 33049310)

Effects on cell and tissue processes:
- the compound results in increased leukocyte migration involved in inflammatory response, in Liver (PMID 26710982)

Compound: oxadiazon (MeSH C012466)
